# mmu-miR-466b-5p

Organism: Mus musculus
Source: miRTarBase
Content: experimentally tested microRNA to target interactions; genes are those of the organism named

Weak evidence from HITS-CLIP, PMID 19536157 (1):
Alkbh1

Weak evidence from HITS-CLIP, PMID 21258322 (3):
- Fam107a (family with sequence similarity 107, member A)
- Kcnj16 (potassium inwardly-rectifying channel, subfamily J, member 16)
- Mpg (N-methylpurine-DNA glycosylase)

Weak evidence from HITS-CLIP, PMID 23142080 (5):
Frmd4a, Pdzd2, B2m, Calcr, Cysltr1

Weak evidence from HITS-CLIP, PMID 23597149 (2):
Nsun3 Mocs1

Weak evidence from HITS-CLIP, PMID 25083871 (3):
Adpgk, Calcoco1, Gfpt1
